Curated chemical-gene interactions, Comparative Toxicogenomics Database (part 5 of 5)
Organism: Rattus norvegicus

- Roflumilast inhibits the reaction [[Cisplatin affects nitric oxide metabolic process] which results in increased abundance of the compound], in Testis (PMID 33757793)
- Rosuvastatin Calcium inhibits the reaction [[Isoproterenol affects nitric oxide metabolic process] which results in increased abundance of the compound], in Myocardium (PMID 35130744)
- Rutin inhibits the reaction [[[Copper Sulfate results in increased abundance of Copper] which affects nitric oxide metabolic process] which results in increased abundance of the compound], in Brain (PMID 32881150)
- Saponins inhibits the reaction [[bisphenol A affects nitric oxide metabolic process] which results in increased abundance of the compound], in Prefrontal Cortex (PMID 34434659)
- Saponins inhibits the reaction [[bisphenol A affects nitric oxide metabolic process] which results in increased abundance of the compound], in Hippocampus (PMID 34434659)
- Saponins inhibits the reaction [[bisphenol A affects nitric oxide metabolic process] which results in increased abundance of the compound], in Corpus Striatum (PMID 34434659)
- [Selenium co-treated with Zinc] inhibits the reaction [[[Lead co-treated with Cadmium co-treated with Mercury co-treated with Arsenic] affects nitric oxide metabolic process] which results in increased abundance of the compound], in Liver (PMID 37676925)
- Selenium inhibits the reaction [[[Lead co-treated with Cadmium co-treated with Mercury co-treated with Arsenic] affects nitric oxide metabolic process] which results in increased abundance of the compound], in Liver (PMID 37676925)
- Sildenafil Citrate inhibits the reaction [[Epinephrine affects nitric oxide metabolic process] which results in increased abundance of the compound], in Serum (PMID 29233027)
- Silybin inhibits the reaction [[[lead acetate results in increased abundance of Lead] which affects nitric oxide metabolic process] which results in increased abundance of the compound], in Serum (PMID 35752206)
- Silymarin affects the reaction [[Acetaminophen affects nitric oxide metabolic process] which results in increased abundance of the compound], in Liver (PMID 32909844)
- sinapinic acid inhibits the reaction [[Methotrexate affects nitric oxide metabolic process] which results in increased abundance of the compound], in Liver (PMID 33720507)
- [sodium arsenite affects nitric oxide metabolic process] which results in increased abundance of the compound, in Testis (PMID 35259467)
- sodium arsenite promotes the reaction [[Galactose affects nitric oxide metabolic process] which results in increased abundance of the compound], in Testis (PMID 35259467)
- [[sodium arsenite results in increased abundance of Arsenic] which affects nitric oxide metabolic process] which results in increased abundance of the compound, in Heart (PMID 31584213)
- [Sodium Benzoate affects nitric oxide metabolic process] which results in increased abundance of the compound, in Testis (PMID 32911041)
- [Sodium Fluoride affects nitric oxide metabolic process] which results in increased abundance of the compound, in Brain (PMID 31710167)
- [Streptozocin affects nitric oxide metabolic process] which results in decreased abundance of the compound, in Myocardium (PMID 19000375)
- [Streptozocin affects nitric oxide metabolic process] which results in increased abundance of the compound, in Serum (PMID 33639173)
- [Streptozocin affects nitric oxide metabolic process] which results in increased abundance of the compound, in Kidney (PMID 33639173, 34039237)
- [Streptozocin affects nitric oxide metabolic process] which results in increased abundance of the compound, in Skin (PMID 34414639)
- [Streptozocin affects nitric oxide metabolic process] which results in increased abundance of the compound, in Brain (PMID 37354076)
- [Streptozocin affects nitric oxide metabolic process] which results in increased abundance of the compound, in Cerebellum (PMID 37354076)
- [Sulfur Dioxide affects nitric oxide metabolic process] which results in increased abundance of the compound, in Aorta (PMID 32153200)
- Tadalafil inhibits the reaction [[Epinephrine affects nitric oxide metabolic process] which results in increased abundance of the compound], in Serum (PMID 29233027)
- [Tartrazine affects nitric oxide metabolic process] which results in decreased abundance of the compound, in Macrophages (PMID 30096597)
- [Tartrazine affects nitric oxide metabolic process] which results in increased abundance of the compound, in Serum (PMID 30096597)
- [thiacloprid affects nitric oxide metabolic process] which results in increased abundance of the compound, in Liver (PMID 34564187)
- [thiacloprid affects nitric oxide metabolic process] which results in increased abundance of the compound, in Spleen (PMID 34564187)
- [thiacloprid affects nitric oxide metabolic process] which results in increased abundance of the compound, in Thymus Gland (PMID 34564187)
- [Thiamethoxam affects nitric oxide metabolic process] which results in increased abundance of the compound, in Testis (PMID 34181816)
- Thiamine inhibits the reaction [[Pentylenetetrazole affects nitric oxide metabolic process] which results in increased abundance of the compound], in Cerebral Cortex (PMID 33771525)
- Thiamine inhibits the reaction [[Pentylenetetrazole affects nitric oxide metabolic process] which results in increased abundance of the compound], in Hippocampus (PMID 33771525)
- [Thioacetamide affects nitric oxide metabolic process] which results in increased abundance of the compound, in Liver (PMID 30526075)
- Thioctic Acid inhibits the reaction [[Carbon Tetrachloride affects nitric oxide metabolic process] which results in increased abundance of the compound], in Liver (PMID 29233029)
- Thioctic Acid inhibits the reaction [[Valproic Acid affects nitric oxide metabolic process] which results in increased abundance of the compound], in Brain (PMID 32662911)
- thymoquinone inhibits the reaction [[[bisphenol F co-treated with bisphenol S co-treated with bisphenol B] affects nitric oxide metabolic process] which results in decreased abundance of the compound], in Corpus Striatum (PMID 39577800)
- thymoquinone inhibits the reaction [[[bisphenol F co-treated with bisphenol S co-treated with bisphenol B co-treated with NG-Nitroarginine Methyl Ester] affects nitric oxide metabolic process] which results in decreased abundance of the compound], in Corpus Striatum (PMID 39577800)
- thymoquinone inhibits the reaction [[NG-Nitroarginine Methyl Ester affects nitric oxide metabolic process] which results in decreased abundance of the compound], in Corpus Striatum (PMID 39577800)
- [Tobacco Smoke Pollution affects nitric oxide metabolic process] which results in decreased abundance of the compound, in Lung (PMID 32812458)
- [Trinitrobenzenesulfonic Acid affects nitric oxide metabolic process] which results in increased abundance of the compound, in Colon (PMID 33522063)
- Triterpenes inhibits the reaction [[Streptozocin affects nitric oxide metabolic process] which results in decreased abundance of the compound], in Myocardium (PMID 19000375)
- [Valproic Acid affects nitric oxide metabolic process] which results in increased abundance of the compound, in Brain (PMID 32662911)
- [Valproic Acid affects nitric oxide metabolic process] which results in increased abundance of the compound, in Cerebral Cortex (PMID 28988495)
- [Valproic Acid affects nitric oxide metabolic process] which results in increased abundance of the compound, in Lung (PMID 34309930)
- Vardenafil Dihydrochloride inhibits the reaction [[Epinephrine affects nitric oxide metabolic process] which results in increased abundance of the compound], in Serum (PMID 29233027)
- [Vehicle Emissions results in increased abundance of Particulate Matter] promotes the reaction [[Fenitrothion affects nitric oxide metabolic process] which results in increased abundance of the compound], in Fetus, Kidney (PMID 33393722)
- [[Vehicle Emissions results in increased abundance of Particulate Matter] which affects nitric oxide metabolic process] which results in increased abundance of the compound, in Fetus, Kidney (PMID 33393722)
- Verapamil inhibits the reaction [[Thioacetamide affects nitric oxide metabolic process] which results in increased abundance of the compound], in Liver (PMID 30526075)
- Vitamin K inhibits the reaction [[9,10-Dimethyl-1,2-benzanthracene affects nitric oxide metabolic process] which results in increased abundance of the compound], in Serum (PMID 33063951)
- Vitamin K inhibits the reaction [[9,10-Dimethyl-1,2-benzanthracene affects nitric oxide metabolic process] which results in increased abundance of the compound], in Liver (PMID 33063951)
- withaferin A inhibits the reaction [[Cholesterol, Dietary affects nitric oxide metabolic process] which results in increased abundance of the compound], in Monocytes (PMID 35734936)
- Wortmannin inhibits the reaction [[lead acetate affects nitric oxide metabolic process] which results in increased secretion of the compound], in Aorta (PMID 32791093)
- wuji wan formula inhibits the reaction [[Ethanol affects nitric oxide metabolic process] which results in decreased abundance of the compound], in Serum (PMID 38341112)
- [Zearalenone affects nitric oxide metabolic process] which results in increased abundance of the compound, in Testis (PMID 34723416)
- [Zearalenone affects nitric oxide metabolic process] which results in increased abundance of the compound, in Epididymis (PMID 34723416)
- [Zearalenone affects nitric oxide metabolic process] which results in increased abundance of the compound, in Hypothalamus (PMID 34723416)
- Zinc inhibits the reaction [[[Lead co-treated with Cadmium co-treated with Mercury co-treated with Arsenic] affects nitric oxide metabolic process] which results in increased abundance of the compound], in Liver (PMID 37676925)
- Qingdai compound inhibits the reaction [[IL1B protein results in increased nitric oxide production involved in inflammatory response] which results in increased chemical synthesis of the compound], in Hepatocytes, Cells, Cultured (PMID 32033881)
- [Qingdai compound results in increased abundance of Indigo Carmine] inhibits the reaction [[IL1B protein results in increased nitric oxide production involved in inflammatory response] which results in increased chemical synthesis of the compound], in Hepatocytes, Cells, Cultured (PMID 32033881)
- [Qingdai compound results in increased abundance of tryptanthrine] inhibits the reaction [[IL1B protein results in increased nitric oxide production involved in inflammatory response] which results in increased chemical synthesis of the compound], in Hepatocytes, Cells, Cultured (PMID 32033881)
- [Lipopolysaccharides results in increased nitric oxide transport] which results in increased secretion of the compound, in Embryo, Mammalian, Myocardium, Cell Line, Extracellular Fluid (PMID 37671635)
- MW167 inhibits the reaction [[Lipopolysaccharides results in increased nitric oxide transport] which results in increased secretion of the compound], in Embryo, Mammalian, Myocardium, Cell Line, Extracellular Fluid (PMID 37671635)
- SD 1029 inhibits the reaction [MW167 inhibits the reaction [[Lipopolysaccharides results in increased nitric oxide transport] which results in increased secretion of the compound]], in Embryo, Mammalian, Myocardium, Cell Line, Extracellular Fluid (PMID 37671635)
- GATA5 protein promotes the reaction [the compound inhibits the reaction [Hydrogen Peroxide results in increased positive regulation of apoptotic DNA fragmentation]], in Skull, Osteoblasts, Cells, Cultured (PMID 25726415)
- the compound inhibits the reaction [Hydrogen Peroxide results in increased positive regulation of apoptotic DNA fragmentation], in Skull, Osteoblasts, Cells, Cultured (PMID 25726415)
- [IL1B protein results in increased chemical synthesis of the compound] which results in increased positive regulation of cell death, in Insulin-Secreting Cells, Cell Line, Tumor (PMID 9576743)
- the compound results in increased positive regulation of cell death, in Fetus, Cerebral Cortex, Neurons, Cells, Cultured (PMID 10704975)
- Thiopental inhibits the reaction [the compound results in increased positive regulation of cell death], in Fetus, Cerebral Cortex, Neurons, Cells, Cultured (PMID 10704975)
- [Nitroprusside results in increased abundance of the compound] which results in increased positive regulation of hippocampal neuron apoptotic process, in Hippocampus, Neurons (PMID 18675883)
- [Enzyme Inhibitors results in decreased abundance of the compound] inhibits the reaction [IL1B protein results in decreased positive regulation of insulin secretion involved in cellular response to glucose stimulus], in Islets of Langerhans, Cells, Cultured (PMID 24425765)
- [manganese chloride promotes the reaction [[TNF protein co-treated with IFNG protein] promotes the reaction [NOS2 protein results in increased chemical synthesis of the compound]]] which results in increased positive regulation of neuron apoptotic process, in PC12 Cells (PMID 16168523)
- [Manganese promotes the reaction [[TNF protein co-treated with IFNG protein] promotes the reaction [NOS2 protein results in increased chemical synthesis of the compound]]] which results in increased positive regulation of neuron apoptotic process, in PC12 Cells (PMID 16168523)
- NFKBIA protein affects the reaction [[manganese chloride promotes the reaction [[TNF protein co-treated with IFNG protein] promotes the reaction [NOS2 protein results in increased chemical synthesis of the compound]]] which results in increased positive regulation of neuron apoptotic process], in PC12 Cells (PMID 16168523)
- NFKBIA protein affects the reaction [[Manganese promotes the reaction [[TNF protein co-treated with IFNG protein] promotes the reaction [NOS2 protein results in increased chemical synthesis of the compound]]] which results in increased positive regulation of neuron apoptotic process], in PC12 Cells (PMID 16168523)
- [Cyclophosphamide results in increased positive regulation of nitric oxide biosynthetic process] which results in increased abundance of the compound, in Brain (PMID 37419146)
- IMMLG5521 inhibits the reaction [[Lipopolysaccharides results in increased positive regulation of nitric oxide biosynthetic process] which results in increased abundance of the compound], in RAW 264.7 Cells (PMID 23850278)
- [Isoproterenol results in increased positive regulation of nitric oxide biosynthetic process] which results in increased abundance of the compound, in Heart (PMID 23872883)
- [Lipopolysaccharides results in increased positive regulation of nitric oxide biosynthetic process] which results in increased abundance of the compound, in RAW 264.7 Cells (PMID 23850278)
- Plant Extracts inhibits the reaction [[Isoproterenol results in increased positive regulation of nitric oxide biosynthetic process] which results in increased abundance of the compound], in Heart (PMID 23872883)
- Qingdai compound inhibits the reaction [[IL1B protein results in increased positive regulation of nitric oxide biosynthetic process] which results in increased chemical synthesis of the compound], in Hepatocytes, Cells, Cultured (PMID 32033881)
- [Qingdai compound results in increased abundance of Indigo Carmine] inhibits the reaction [[IL1B protein results in increased positive regulation of nitric oxide biosynthetic process] which results in increased chemical synthesis of the compound], in Hepatocytes, Cells, Cultured (PMID 32033881)
- [Qingdai compound results in increased abundance of tryptanthrine] inhibits the reaction [[IL1B protein results in increased positive regulation of nitric oxide biosynthetic process] which results in increased chemical synthesis of the compound], in Hepatocytes, Cells, Cultured (PMID 32033881)
- Quercetin inhibits the reaction [[Cyclophosphamide results in increased positive regulation of nitric oxide biosynthetic process] which results in increased abundance of the compound], in Brain (PMID 37419146)
- [Rotenone results in increased positive regulation of nitric oxide biosynthetic process] which results in increased abundance of the compound, in Liver (PMID 28110601)
- the compound inhibits the reaction [Hydrogen Peroxide results in increased positive regulation of reactive oxygen species biosynthetic process], in Skull, Osteoblasts, Cells, Cultured (PMID 25726415)
- the compound deficiency results in increased positive regulation of response to ethanol, in Stomach (PMID 24337826)
- Mercuric Chloride inhibits the reaction [the compound deficiency promotes the reaction [Phenylephrine results in increased positive regulation of vasoconstriction]], in Aorta, Thoracic (PMID 28987480)
- [the compound deficiency co-treated with lead acetate] promotes the reaction [Acetylcholine results in increased positive regulation of vasoconstriction], in Mesenteric Arteries (PMID 23760256)
- [the compound deficiency co-treated with Peptides] promotes the reaction [Phenylephrine results in increased positive regulation of vasoconstriction], in Aorta, Thoracic (PMID 28987480)
- the compound deficiency inhibits the reaction [Peptides inhibits the reaction [Mercuric Chloride promotes the reaction [Phenylephrine results in increased positive regulation of vasoconstriction]]], in Aorta, Thoracic (PMID 28987480)
- the compound deficiency promotes the reaction [Phenylephrine results in increased positive regulation of vasoconstriction], in Mesenteric Arteries (PMID 28700905)
- the compound deficiency promotes the reaction [Phenylephrine results in increased positive regulation of vasoconstriction], in Aorta, Thoracic (PMID 28987480)
- Peptides inhibits the reaction [Mercuric Chloride inhibits the reaction [the compound deficiency promotes the reaction [Phenylephrine results in increased positive regulation of vasoconstriction]]], in Aorta, Thoracic (PMID 28987480)
- [beta-hexachlorocyclohexane affects reactive nitrogen species metabolic process] which results in decreased abundance of the compound, in Muscle Fibers, Skeletal, Cell Line (PMID 31923579)
- [Chlordan affects reactive nitrogen species metabolic process] which results in decreased abundance of the compound, in Muscle Fibers, Skeletal, Cell Line (PMID 31923579)
- [DDT affects reactive nitrogen species metabolic process] which results in decreased abundance of the compound, in Muscle Fibers, Skeletal, Cell Line (PMID 31923579)
- [Heptachlor affects reactive nitrogen species metabolic process] which results in decreased abundance of the compound, in Muscle Fibers, Skeletal, Cell Line (PMID 31923579)
- [Hexachlorobenzene affects reactive nitrogen species metabolic process] which results in decreased abundance of the compound, in Muscle Fibers, Skeletal, Cell Line (PMID 31923579)
- [tetrabromobisphenol A affects reactive nitrogen species metabolic process] which results in increased abundance of the compound, in Insulin-Secreting Cells, Cell Line, Intracellular Space (PMID 28301301)
- [linsidomine results in increased reactive oxygen species biosynthetic process] which results in increased abundance of the compound, in Cerebellar Cortex, Interneurons, Cells, Cultured (PMID 15686499)
- Methimazole inhibits the reaction [the compound deficiency results in increased regulation of blood pressure], in Cardiovascular System (PMID 8921835)
- the compound affects regulation of blood pressure, in Blood Vessels (PMID 19675280, 9112085)
- the compound deficiency results in increased regulation of blood pressure, in Cardiovascular System (PMID 12883323, 17610863, 8921835)
- Physostigmine affects the reaction [the compound affects regulation of blood pressure], in Blood Vessels (PMID 9112085)
- Propranolol inhibits the reaction [the compound deficiency results in increased regulation of blood pressure], in Cardiovascular System (PMID 17610863)
- the compound affects regulation of heart rate, in Heart (PMID 19675280)
- [Charybdotoxin co-treated with 1H-(1,2,4)oxadiazolo(4,3-a)quinoxalin-1-one] inhibits the reaction [the compound inhibits the reaction [Phenylephrine results in increased regulation of membrane potential]], in Mesenteric Arteries, Muscle, Smooth, Vascular (PMID 11429390)
- Charybdotoxin inhibits the reaction [the compound inhibits the reaction [Phenylephrine results in increased regulation of membrane potential]], in Mesenteric Arteries, Muscle, Smooth, Vascular (PMID 11429390)
- the compound inhibits the reaction [Phenylephrine results in increased regulation of membrane potential], in Mesenteric Arteries, Muscle, Smooth, Vascular (PMID 11429390)
- the compound results in decreased regulation of mitochondrial membrane potential, in Hepatocytes, Cells, Cultured (PMID 10358093)
- acetovanillone inhibits the reaction [[Gentamicins affects regulation of nitric oxide metabolic process] which results in increased abundance of the compound], in Kidney (PMID 28116922)
- [Gentamicins affects regulation of nitric oxide metabolic process] which results in increased abundance of the compound, in Kidney (PMID 28116922)
- the compound deficiency results in increased regulation of organ growth, in Heart (PMID 12883323)
- Simvastatin inhibits the reaction [the compound deficiency results in increased regulation of organ growth], in Heart (PMID 12883323)
- the compound deficiency results in decreased response to activity, in Hippocampus (PMID 24184442)
- [the compound deficiency results in decreased response to activity] which results in decreased expression of ACO1 protein, in Hippocampus (PMID 24184442)
- [the compound deficiency results in decreased response to activity] which results in decreased expression of IREB2 protein, in Hippocampus (PMID 24184442)
- [Paclitaxel results in increased response to nitrosative stress] which results in increased abundance of the compound, in Liver (PMID 27496854)
- the compound affects the reaction [Rosiglitazone inhibits the reaction [sodium arsenite results in increased response to oxidative stress]], in Endothelial Cells (PMID 20422371)
- the compound results in increased response to oxidative stress, in Muscle, Skeletal, Myoblasts (PMID 8558170)
- 1H-(1,2,4)oxadiazolo(4,3-a)quinoxalin-1-one inhibits the reaction [the compound inhibits the reaction [Phenylephrine results in increased vasoconstriction]], in Mesenteric Arteries (PMID 11429390)
- 3-(5'-hydroxymethyl-2'-furyl)-1-benzylindazole inhibits the reaction [the compound inhibits the reaction [Phenylephrine results in increased vasoconstriction]], in Aorta (PMID 18801486)
- acetovanillone inhibits the reaction [Ditiocarb inhibits the reaction [the compound inhibits the reaction [Phenylephrine results in increased vasoconstriction]]], in Aorta (PMID 18801486)
- [Charybdotoxin co-treated with 1H-(1,2,4)oxadiazolo(4,3-a)quinoxalin-1-one] inhibits the reaction [the compound inhibits the reaction [Phenylephrine results in increased vasoconstriction]], in Mesenteric Arteries (PMID 11429390)
- Charybdotoxin inhibits the reaction [the compound inhibits the reaction [Phenylephrine results in increased vasoconstriction]], in Mesenteric Arteries (PMID 11429390)
- Ditiocarb inhibits the reaction [the compound inhibits the reaction [Phenylephrine results in increased vasoconstriction]], in Aorta (PMID 18801486)
- the compound affects the reaction [Methoxamine results in increased vasoconstriction], in Kidney, Blood Vessels (PMID 8878783)
- the compound deficiency promotes the reaction [Calcium Chloride results in increased vasoconstriction], in Aorta (PMID 17610863)
- the compound deficiency promotes the reaction [Calcium Chloride results in increased vasoconstriction], in Mesenteric Arteries (PMID 17610863)
- the compound inhibits the reaction [Phenylephrine results in increased vasoconstriction], in Mesenteric Arteries (PMID 11429390)
- the compound inhibits the reaction [Phenylephrine results in increased vasoconstriction], in Aorta (PMID 18801486)
- the compound inhibits the reaction [Vasopressins results in increased vasoconstriction], in Renal Artery (PMID 10731046)
- the compound inhibits the reaction [XDH inhibits the reaction [Acetylcholine inhibits the reaction [Norepinephrine results in increased vasoconstriction]]], in Aorta, Endothelium, Vascular (PMID 8739250)
- the compound results in decreased vasoconstriction, in Heart (PMID 18241681)
- [the compound results in increased vasodilation] inhibits the reaction [Vasopressins results in increased vasoconstriction], in Renal Artery (PMID 10731046)
- Propranolol inhibits the reaction [the compound deficiency promotes the reaction [Calcium Chloride results in increased vasoconstriction]], in Aorta (PMID 17610863)
- Propranolol inhibits the reaction [the compound deficiency promotes the reaction [Calcium Chloride results in increased vasoconstriction]], in Mesenteric Arteries (PMID 17610863)
- quercetin 3-O-glucuronide inhibits the reaction [Ditiocarb inhibits the reaction [the compound inhibits the reaction [Phenylephrine results in increased vasoconstriction]]], in Aorta (PMID 18801486)
- quercetin 3'-sulfate inhibits the reaction [Ditiocarb inhibits the reaction [the compound inhibits the reaction [Phenylephrine results in increased vasoconstriction]]], in Aorta (PMID 18801486)
- Quercetin inhibits the reaction [Ditiocarb inhibits the reaction [the compound inhibits the reaction [Phenylephrine results in increased vasoconstriction]]], in Aorta (PMID 18801486)
- Quercetin inhibits the reaction [the compound inhibits the reaction [Phenylephrine results in increased vasoconstriction]], in Aorta (PMID 18801486)
- Quercetin metabolite inhibits the reaction [Ditiocarb inhibits the reaction [the compound inhibits the reaction [Phenylephrine results in increased vasoconstriction]]], in Aorta (PMID 18801486)
- CAT protein inhibits the reaction [the compound deficiency inhibits the reaction [Acetylcholine results in increased vasodilation]], in Blood Vessels (PMID 12883323)
- Gliclazide promotes the reaction [the compound results in increased vasodilation], in Cardiovascular System (PMID 18380531)
- the compound affects the reaction [Acetylcholine results in increased vasodilation], in Kidney, Blood Vessels (PMID 8878783)
- the compound affects vasodilation, in Middle Cerebral Artery (PMID 15901647)
- the compound analog inhibits the reaction [XDH inhibits the reaction [Acetylcholine results in increased vasodilation]], in Aorta, Endothelium, Vascular (PMID 8739250)
- the compound deficiency inhibits the reaction [Acetylcholine results in increased vasodilation], in Aorta (PMID 17610863)
- the compound deficiency inhibits the reaction [Acetylcholine results in increased vasodilation], in Mesenteric Arteries (PMID 17610863)
- the compound deficiency inhibits the reaction [Acetylcholine results in increased vasodilation], in Blood Vessels (PMID 12883323)
- the compound deficiency inhibits the reaction [Nicotine results in increased vasodilation], in Kidney, Blood Vessels (PMID 21092740)
- the compound results in increased vasodilation, in Cardiovascular System (PMID 18380531)
- the compound results in increased vasodilation, in Renal Artery (PMID 10731046)
- the compound results in increased vasodilation, in Meningeal Arteries (PMID 15980877)
- Propranolol inhibits the reaction [the compound deficiency inhibits the reaction [Acetylcholine results in increased vasodilation]], in Mesenteric Arteries (PMID 17610863)
- Simvastatin inhibits the reaction [the compound deficiency inhibits the reaction [Acetylcholine results in increased vasodilation]], in Blood Vessels (PMID 12883323)
- Topiramate inhibits the reaction [the compound results in increased vasodilation], in Meningeal Arteries (PMID 15980877)

Compound: Nitric Oxide (MeSH D009569)
